A compound

Properties:
- Formula: C18H34O3
- Exact mass: 298.2508
- Mol weight: 298.46

Reactions:
- this compound + NADPH + Oxygen + H+ <=> 9,10-Epoxy-18-hydroxystearate + NADP+ + H2O (R09453, EC 1.14.-.-)
- (9Z)-Octadecenoic acid + Lipid hydroperoxide <=> this compound + Alcohol (R09462, EC 1.11.2.3)
- this compound + H2O <=> 9,10-Dihydroxystearate (R09465, EC 3.3.2.-)

Pathways:
- Cutin, suberine and wax biosynthesis (map00073)

Classification:
- Lipids > FA  Fatty acyls > FA02 Octadecanoids > FA0200 Other Octadecanoids

This compound is 9,10-Epoxystearate.
KEGG compound C19418
Also called: 9,10-Epoxystearic acid; 9,10-Epoxyoctadecanoic acid

Cross-references:
- CAS: 2443-39-2
- PubChem: 124490090
- ChEBI: 82464
- LIPIDMAPS: LMFA02000326
